Pathway figure: Dual Role for GI in Regulating Circadian Rhythms and Flowering Time.The central oscillator of the Arabidopsis circadian clock was proposed to consist of a negative feedback loop comprising LHY/CCA1 and TOC1 ()
Paper: Distinct Roles of GIGANTEA in Promoting Flowering and Regulating Circadian Rhythms in Arabidopsis. Tsuyoshi Mizoguchi, et al. Plant Cell. 2005 Aug;17(8):2255-2270. PMC1182487, F7
Text mining of the figure suggests these Homo sapiens genes: CCA1

Caption: Dual Role for GI in Regulating Circadian Rhythms and Flowering Time.The central oscillator of the Arabidopsis circadian clock was proposed to consist of a negative feedback loop comprising LHY/CCA1 and TOC1 (). Within this loop, TOC1 acts in the evening to promote expression of LHY/CCA1 in the morning, and LHY/CCA1 repress TOC1 expression. LHY and CCA1 are also shown as negative regulators of GI based on the earlier phase of GI expression detected in a lhy-11 cca1-1 double mutant (); however, overexpression of CCA1 causes an increase in GI expression, which may suggest a more complex pattern of regulation (). GI may play a role in the evening related to that of TOC1 because it is also required for high amplitude expression of LHY/CCA1, is expressed in a similar phase as TOC1, and both gi mutations as well as 35S:GI have effects on circadian phase and period length. In the control of flowering time, GI increases the amplitude of CO and FT expression, which are both increased by 35S:GI and decreased by gi mutations. In addition, 35S:GI and gi mutations have opposite effects on flowering time. GI is therefore proposed to play dual roles acting within the circadian clock to regulate period length and circadian phase, while also more directly promoting expression of a circadian clock output pathway that includes CO and FT and promotes flowering. The effect of GI on flowering probably includes another pathway, indicated with an X, because co mutations only partially suppress the early flowering caused by 35S:GI or lhy cca1. FT activates SOC1 downstream of CO (; ). In the diagram, the square illustrates the circadian oscillator that generates circadian rhythms, white illustrates daytime, and gray shading illustrates nighttime. The flowering pathway is one of many output pathways controlled by the circadian clock, and three other pathways expressed at different times of the day are illustrated. The genes shown in gray on the right-hand side of the figure are those that promote flowering in response to LDs and delay flowering when inactivated.
